# Nicotinamide phosphoribosyltransferase (NAMPT, UniProt F1MJ80)

Organism: not recorded

## Reactions catalysed
Niacinamide + Phosphoribosyl pyrophosphate <=> Nicotinamide ribotide + Pyrophosphate